Organism: Homo sapiens
Type: enzyme
EC: 3.4.19.12
Location: Cytoplasmic
General function: Involved in ubiquitin thiolesterase activity
Specific function: Thiol-dependent hydrolysis of ester, thioester, amide, peptide and isopeptide bonds formed by the C- terminal Gly of ubiquitin (a 76-residue protein attached to proteins as an intracellular targeting signal)
Domains: UCH (PF00443), UIM (PF02809)

Associated metabolites
Water

Gene Ontology
Function: ubiquitin thiolesterase activity; thiolester hydrolase activity; hydrolase activity, acting on ester bonds; catalytic activity; hydrolase activity
Process: metabolic process; catabolic process; macromolecule catabolic process; cellular macromolecule catabolic process; modification-dependent macromolecule catabolic process; modification-dependent protein catabolic process; ubiquitin-dependent protein catabolic process

References
PMID 15815621, PMID 15489334, PMID 18669648, PMID 17081983, PMID 18187866, PMID 19413330, PMID 17974005, PMID 10997877, PMID 14715245

Protein: Ubiquitin carboxyl-terminal hydrolase 37 (gene USP37, UniProt Q86T82, HMDBP11570, locus 2q35); also called Deubiquitinating enzyme 37, Ubiquitin thiolesterase 37, Ubiquitin-specific-processing protease 37